Organism: Oryza sativa

Steps in order:

1. Adenosylmethionine decarboxylase
Reaction: AdoMet → CO2 + dc-AdoMet
Location: cytosol
Enzyme or catalyst: adenosylmethionine decarboxylase, adenosylmethionine decarboxylase activity (EC 4.1.1.50)
Where:
  AdoMet = S-adenosyl-L-methionine zwitterion
  dc-AdoMet = S-adenosylmethioninaminium
  adenosylmethionine decarboxylase = any of adenosinemethionine decarboxylase (LOC_Os02g39790.1) (Os02g0611200), adenosinemethionine decarboxylase (LOC_Os04g42090) (SAMDC)
Leads to: step 2
Leads on, in another pathway, to: Spermidine synthase

2. Spermine synthase
Reaction: dc-AdoMet + SPM → 5'-methylthioadenosine + SPN
Location: cytosol
Enzyme or catalyst: spermidine synthase, spermine synthase activity (EC 2.5.1.22)
Where:
  SPM = spermidine(3+)
  5'-methylthioadenosine = 5'-S-methyl-5'-thioadenosine
  SPN = spermine(4+)
  spermidine synthase = any of spermidine synthase (LOC_OS06G33710.1) (OsSPDS2), spermidine synthase (LOC_OS07G22600.1) (SPDSYN1)

Genes (4): Os02g0611200, OsSPDS2, SAMDC, SPDSYN1

Pathway: Spermine biosynthesis
Plant Reactome R-OSA-1119317; GO: spermine biosynthetic process (GO:0006597)

Parent pathway: Amine and polyamine biosynthesis

spermine biosynthesis
Developed by Gramene.org